Pathway: Satellite: IFN gamma
Organism: Homo sapiens
SIGNOR pathway: SIGNOR-ScIFNG

IFN gamma is a potent inflammatory cytokine that has important effect on myogenesis in satellite cells. IFN gamma can promote the activation of CIITA (transactivator of MHC class II) through the JAK/STAT pathway. This signaling cascade leads to the inhibition of myogenin and skeletal muscle differentiation.

Causal relations, from stimulus to outcome:
IFNG (Interferon gamma) up-regulates IFNGR1 by binding.
  Evidence (PMID 12438563; Homo sapiens): Ifn-g Binds to the ifn-g Receptor binding subunit (ifn-gR1;receptor chain 1), a species-specific cell surface transmembrane receptor chain (41, 42). A second transmembrane protein (ifn-gR2) (4345) is required for signal transduction
  Evidence (PMID 10986460; Homo sapiens): Molecular interactions among cytokines and cytokine receptors form the basis of many cell-signaling pathways relevant to immune function. Interferon-g (ifng) signals through a multimeric receptor complex consistingof two different but structurally related transmembrane chains: the high-affinityreceptor-binding subunit (ifn-gra) and a species-specific accessory factor (af-1 or ifn-grb).

IFNG up-regulates IFNGR2 by binding.
  Evidence (PMID 7673114; Homo sapiens): Ifn-g Binds to the ifn-g Receptor binding subunit (ifn-gR1;receptor chain 1), a species-specific cell surface transmembrane receptor chain (41, 42). A second transmembrane protein (ifn-gR2) (43 45) is required for signal transduction

IFNG up-regulates the activity of IFNGR1 by binding.
  Evidence (PMID 23898330; Homo sapiens, macrophage): In the classical model of IFNgamma signaling, dimeric IFNgamma cross-links the IFNGR1 receptor subunit that results in allosteric changes in receptor cytoplasmic domain. This results in movement of JAK2 from receptor subunit IFNGR2 to IFNGR1. The JAKs autophosphorylate and then phosphorylate IFNGR1 cytoplasmic domain. This results in binding, phosphorylation, and dimer formation of STAT1_. The dimeric STAT1_ dissociates from receptor and undergoes nuclear translocation via an intrinsic NLS for specific gene activation

IFNG down-regulates MYOD1 (indirect).
  Evidence (PMID 11009425; Homo sapiens, myotube): In contrast, in differentiated myotubes, tnf plus interferon-gamma (ifn-gamma) signaling was required for nf-kappab-dependent down-regulation of myod and dysfunction of skeletal myofibers.

MYOD1 (Myoblast determination protein 1) increases the expression of MYOG by transcriptional regulation.
  Evidence (PMID 12694204; skeletal muscle): We conclude that MyoD is the major MRF that binds to the E-box from the myogenin promoter during differentiation.
  Evidence (PMID 18676376; Homo sapiens): provide a novel transcriptional paradigm for the first steps of myogenesis, where a calcineurin/NFATc3 pathway regulates myogenin induction in cooperation with MyoD during myogenesis.
  Evidence (PMID 15870273; Homo sapiens, muscle): We observed that the homeodomain factor pbx1, which cooperates with myod to stimulate myogenin expression, is constitutively bound to the myogenin promoter in a swi/snf-independent manner, suggesting a two-step mechanism in which myod initially interacts indirectly with the myogenin promoter and attracts chromatin-remodeling enzymes, which then facilitate direct binding by myod and other regulatory proteins.
  Evidence (PMID 15870273; skeletal muscle): We suggest that the interaction between MyoD and Pbx is necessary to initially target MyoD to the myogenin promoter

MYOD1 up-regulates Skeletal_muscle_differentiation (phenotype) (indirect).
  Evidence (PMID 8288123; Homo sapiens): The myogenic regulators myod, myogenin, myf5, and mrf4 share -80% amino acid identity within a basic helix-loop-helix (bHLH) motif that mediates dimerization and dna binding. [...] myogenic bHLH proteins form heterodimers with ubiquitous bHLH proteins, known as e proteins, and activate the transcription of muscle-specific genes by binding to the e-box consensus sequence (canntg) in muscle gene promoters and enhancers.

IFNGR1 (Interferon gamma receptor 1) up-regulates JAK1 by binding.
  Evidence (PMID 15864272; Homo sapiens): The only type ii ifn, ifn-g, binds a distinct cell-surface receptor, which is known as the type ii ifn receptor. This receptor is also composed of two subunits, ifngr1 and ifngr2, which are associated with jak1 and jak2, respectively. Activation of the jaks that are associated with the type i ifn receptor results in tyrosine phosphorylation of stat2
  Evidence (PMID 17063185; Homo sapiens): Interferon- (ifn;type ii ifn) induces reorganization of the ifn-receptor subunits, ifngr1 and ifngr2, activating the janus kinases jak1 and jak2, which are constitutively associated with each subunit, respectively

IFNGR1 up-regulates JAK2 by binding.
  Evidence (PMID 17063185; Homo sapiens): Interferon- (ifn;type ii ifn) induces reorganization of the ifn-receptor subunits, ifngr1 and ifngr2, activating the janus kinases jak1 and jak2, which are constitutively associated with each subunit, respectively
  Evidence (PMID 15864272; Homo sapiens): The only type ii ifn, ifn-, binds a distinct cell-surface receptor, which is known as the type ii ifn receptor. This receptor is also composed of two subunits, ifngr1 and ifngr2, which are associated with jak1 and jak2, respectively. Activation of the jaks that are associated with the type i ifn receptor results in tyrosine phosphorylation of stat2

IFNGR1 up-regulates the activity of JAK2 by binding.
  Evidence (PMID 23898330; Homo sapiens): In the classical model of IFNgamma signaling, dimeric IFNgamma cross-links the IFNGR1 receptor subunit that results in allosteric changes in receptor cytoplasmic domain. This results in movement of JAK2 from receptor subunit IFNGR2 to IFNGR1. The JAKs autophosphorylate and then phosphorylate IFNGR1 cytoplasmic domain. This results in binding, phosphorylation, and dimer formation of STAT1_. The dimeric STAT1_ dissociates from receptor and undergoes nuclear translocation via an intrinsic NLS for specific gene activation

IFNGR2 (Interferon gamma receptor 2) up-regulates the activity of JAK2 by binding.
  Evidence (PMID 23898330; Homo sapiens, macrophage): In the classical model of IFNgamma signaling, dimeric IFNgamma cross-links the IFNGR1 receptor subunit that results in allosteric changes in receptor cytoplasmic domain. This results in movement of JAK2 from receptor subunit IFNGR2 to IFNGR1. The JAKs autophosphorylate and then phosphorylate IFNGR1 cytoplasmic domain. This results in binding, phosphorylation, and dimer formation of STAT1_. The dimeric STAT1_ dissociates from receptor and undergoes nuclear translocation via an intrinsic NLS for specific gene activation

JAK2 (Tyrosine-protein kinase JAK2) up-regulates the activity of IFNGR2 by binding.
  Evidence (PMID 23898330; Homo sapiens, macrophage): In the classical model of IFNgamma signaling, dimeric IFNgamma cross-links the IFNGR1 receptor subunit that results in allosteric changes in receptor cytoplasmic domain. This results in movement of JAK2 from receptor subunit IFNGR2 to IFNGR1. The JAKs autophosphorylate and then phosphorylate IFNGR1 cytoplasmic domain. This results in binding, phosphorylation, and dimer formation of STAT1_. The dimeric STAT1_ dissociates from receptor and undergoes nuclear translocation via an intrinsic NLS for specific gene activation

JAK2 up-regulates the activity of IFNGR1 by phosphorylation.
  Evidence (PMID 23898330; Homo sapiens, macrophage): In the classical model of IFNgamma signaling, dimeric IFNgamma cross-links the IFNGR1 receptor subunit that results in allosteric changes in receptor cytoplasmic domain. This results in movement of JAK2 from receptor subunit IFNGR2 to IFNGR1. The JAKs autophosphorylate and then phosphorylate IFNGR1 cytoplasmic domain. This results in binding, phosphorylation, and dimer formation of STAT1_. The dimeric STAT1_ dissociates from receptor and undergoes nuclear translocation via an intrinsic NLS for specific gene activation

JAK2 up-regulates JAK2 by phosphorylation at Tyr868 (GSVEMCRyDPLQDNT), Tyr221 (IRAKIQDyHILTRKR), Tyr966 (QICKGMEyLGTKRYI).
  Evidence (PMID 20304997; Homo sapiens, HEK-293 cell): Tyrosines 868, 966, and 972 in the kinase domain of jak2 are autophosphorylated and required for maximal jak2 kinase activity
  Evidence (PMID 15143187; Homo sapiens, HEK-293 cell): Autophosphorylation of jak2 on tyrosines 221 and 570 regulates its activity with phosphorylation of tyrosine 221 increasing kinase activity

JAK2 up-regulates the activity of JAK2 by phosphorylation at Tyr221 (IRAKIQDyHILTRKR), Tyr637 (KFGSLDTyLKKNKNC), Tyr1007 (VLPQDKEyYKVKEPG), Tyr201 (DQTPLAIyNSISYKT), Tyr813 (NSLFTPDyELLTEND), Tyr972 (EYLGTKRyIHRDLAT).
  Evidence (PMID 15143187; Homo sapiens, HEK-293 cell): JAK2 is autophosphorylated on tyrosines 221 and 1007. tyrosines 221 and 570 in JAK2 may serve as regulatory sites in JAK2, with phosphorylation of tyrosine 221 increasing kinase activity and phosphorylation of tyrosine 570 decreasing kinase activity
  Evidence (PMID 19364823; Homo sapiens, HEK-293 cell; 16705160:The effect of Ser523 on Jak2 function was independent of Tyr570-mediated inhibition.): Analysis of in vitro autophosphorylated jak2while cytokine receptor stimulation mediates the phosphorylation of both tyr317 and tyr637, these residues oppositely regulate jak2-dependent signaling: the mutation of tyr317 enhances jak2 function, suggesting a role for the phosphorylation of tyr317 in the inhibition of jak2. Conversely, mutation of tyr637 reduces jak2 signaling, suggesting a role for the phosphorylation of this residue in the activation of jak2.
  Evidence (PMID 9111318; in vitro): Multiple autophosphorylation sites on Jak2, including Y1007 and Y1008. Activation of Jak2 catalytic activity requires phosphorylation of Y1007 in the kinase activation loop.
  Evidence (PMID 17027227; Chlorocebus aethiops, COS-7 cell): Site of Jak2 tyrosine autophosphorylation; namely, tyrosine 201. Jak2 tyrosine residue 201 was the principal mediator of SHP-2 binding as conversion of this tyrosine residue to phenylalanine abolished this interaction
  Evidence (PMID 15121872; Homo sapiens, HEK-293 cell; 16705160:The effect of Ser523 on Jak2 function was independent of Tyr570-mediated inhibition.): Tyrosine 813 is a site of jak2 autophosphorylation critical for activation of jak2 by sh2-b betawe show that phosphorylation of tyrosine 813 is required for the sh2 domain-containing adapter protein sh2-b beta to bind jak2 and to enhance the activity of jak2 and stat5b.
  Evidence (PMID 20304997; Homo sapiens, HEK-293 cell): Tyrosines 868, 966, and 972 in the kinase domain of jak2 are autophosphorylated and required for maximal jak2 kinase activity

JAK2 down-regulates the activity of JAK2 by phosphorylation at Tyr570 (VRREVGDyGQLHETE), Ser523 (GVSDVPTsPTLQRPT).
  Evidence (PMID 15143187; Homo sapiens, HEK-293 cell): JAK2 is autophosphorylated on tyrosines 221 and 1007. tyrosines 221 and 570 in JAK2 may serve as regulatory sites in JAK2, with phosphorylation of tyrosine 221 increasing kinase activity and phosphorylation of tyrosine 570 decreasing kinase activity
  Evidence (PMID 21841788; Homo sapiens): The jak2 jh2 domain functions as a negative regulator and is presumed to be a catalytically inactive pseudokinase, but the mechanism(s) for its inhibition of jak2 remains unknown. Here we show that jh2 is a dual-specificity protein kinase that phosphorylates two negative regulatory sites in jak2: ser523 and tyr570.

JAK2 acts, with unknown effect, on JAK2 by phosphorylation at Tyr1007 (VLPQDKEyYKVKEPG).
  Evidence (PMID 9111318; in vitro): Within the Jak2 kinase domain, there is a region that has considerable sequence homology to the regulatory region of the insulin receptor and contains two tyrosines, Y1007 and Y1008, that are potential regulatory sites. Y1007 and Y1008 are sites of trans- or autophosphorylation in vivo and in in vitro kinase reactions. Mutation of Y1007, or both Y1007 and Y1008, to phenylalanine essentially eliminated kinase activity, whereas mutation of Y1008 to phenylalanine had no detectable effect on kinase activity

JAK2 down-regulates JAK2 by phosphorylation at Tyr317 (TEQDLQLyCDFPNII).
  Evidence (PMID 19364823; Homo sapiens, HEK-293 cell; 16705160:the phosphorylation of Jak2 on Ser523 inhibits Jak2 activity and represents a novel mechanism for the regulation of Jak2-dependent cytokine signaling.): Analysis of in vitro autophosphorylated jak2while cytokine receptor stimulation mediates the phosphorylation of both tyr317 and tyr637, these residues oppositely regulate jak2-dependent signaling: the mutation of tyr317 enhances jak2 function, suggesting a role for the phosphorylation of tyr317 in the inhibition of jak2. Conversely, mutation of tyr637 reduces jak2 signaling, suggesting a role for the phosphorylation of this residue in the activation of jak2.

JAK2 up-regulates STAT1 by phosphorylation at Tyr701 (DGPKGTGyIKTELIS).
  Evidence (PMID 15322115; Homo sapiens, HeLa cell): Phosphorylation at tyr701 by the janus family of tyrosine kinases (jak) leads to stat1 dimerization via its src homology 2 domains, exposure of a dimer-specific nuclear localization signal, and subsequent nuclear translocation.
  Evidence (PMID 7888666): We found that IL-5 induced two GAS-binding proteins in the nuclear extract from eosinophils. One of them was identified as STAT1 (p91).
  Evidence (PMID 21576360; Homo sapiens, skeletal muscle): When IFN-γ binds to its receptor, the receptor-associated protein tyrosine kinases Janus kinase I (JAK1) and JAK2 are activated (37). This leads to the phosphorylation of STAT1, which then dimerizes, translocates to the nucleus, and activates its target promoters, including the pIV promoter of Ciita

MYOG (Myogenin) up-regulates MYOG by transcriptional regulation; target in SWI/SNF complex.
  Evidence (PMID 17194702; Homo sapiens): Upon the expression of myogenin, myogenin, mef2d, and brg1 localize to the myogenin promoter to maintain myogenin expression./ Swi/snf chromatin-remodeling activity is required for myogenin expression in differentiated skeletal muscle

MYOG up-regulates Skeletal_muscle_differentiation (phenotype) (indirect).
  Evidence (PMID 28163303; Homo sapiens, skeletal muscle): During early stages of myogenesis, CIITA binds directly to myogenin (MYOG) and inactivates it, preventing MYOG-mediated induction of myogenic genes that are required for muscle differentiation and function
  Evidence (PMID 8288123; Homo sapiens, muscle): The myogenic regulators myod, myogenin, myf5, and mrf4 share -80% amino acid identity within a basic helix-loop--helix (bhlh) motif that mediates dimerization and dna binding. / myogenic bhlh proteins form heterodimers with ubiquitous bhlh proteins, known as e proteins, and activate the transcription of muscle-specific genes by binding to the e-box consensus sequence (canntg) in muscle gene promoters and enancers.

MYOG up-regulates the activity of Skeletal_muscle_differentiation (phenotype) (indirect).
  Evidence (PMID 7532173; skeletal muscle): These results suggest that at least initially, the muscle-forming regions contained cells with myogenic potential, and that this potential is lost in the myogenin mutants as development proceeds.

JAK1 (Tyrosine-protein kinase JAK1) up-regulates the activity of IFNGR2 by phosphorylation.
  Evidence (PMID 19041276; Homo sapiens): The activation of this signaling pathway involves the binding of IFN-g to two IFN-g receptor (IFN-gR) subunits, made up of respective IFNgR1:IFNgR2 pairs, which dimerize upon IFN-g binding to form the IFN-gR complex. Two JAKs, JAK1and JAK2,which bind to each IFN-gR subunits, respectively through their N-terminal domains, both become activated by tyrosine phosphorylation in a JAK2-dependent process.

JAK1 up-regulates IFNGR1 by phosphorylation at Tyr457 (KAPTSFGyDKPHVLV).
  Evidence (PMID 7615558; Homo sapiens): Interferon gamma activation of stat1alpha requires both jak1 and jak2 as well as tyrosine phosphorylation of the alpha chain of the ifngamma receptor.

JAK1 up-regulates the activity of IFNGR1 by phosphorylation.
  Evidence (PMID 19041276; Homo sapiens, macrophage): The activation of this signaling pathway involves the binding of IFN-g to two IFN-g receptor (IFN-gR) subunits, made up of respective IFNgR1:IFNgR2 pairs, which dimerize upon IFN-g binding to form the IFN-gR complex. Two JAKs, JAK1and JAK2,which bind to each IFN-gR subunits, respectively through their N-terminal domains, both become activated by tyrosine phosphorylation in a JAK2-dependent process.

JAK1 up-regulates the activity of STAT1 by phosphorylation at Tyr701 (DGPKGTGyIKTELIS).
  Evidence (PMID 9020188; Homo sapiens, HEK-293 cell): The stat1 and stat2 proteins are present in the cytoplasm of untreated cells;upon stimulation with ifn-g they become rapidly activated by tyrosine phosphorylation at a single site catalyzed by receptor associated jak (janus) kinases.
  Evidence (PMID 11823427; Homo sapiens, HeLa cell): The central event in cytokine_dependent transcriptional regulation is phosphorylation of STATs on a single tyrosine residue at their C_terminus (Darnell, 1997b). The reaction is catalyzed by cytokine receptor_associated tyrosine kinases of the Janus type (Jak) at the cell membrane and triggers the homo_ and heterodimerization of STAT molecules via reciprocal phosphotyrosine SH2 domain interactions
  Evidence (PMID 7657660; in vitro): Stat1 was phosphorylated at tyr 701 in jak immune complex kinase reaction. The stat1 and stat2 proteins are present in the cytoplasm of untreated cells;upon stimulation with ifn-g, They become rapidly activated by tyrosine phosphorylation at a single site catalyzed by receptor associated jak (janus) kinases.

JAK1 up-regulates STAT1 by phosphorylation.
  Evidence (PMID 21576360; Homo sapiens): When IFN-γ binds to its receptor, the receptor-associated protein tyrosine kinases Janus kinase I (JAK1) and JAK2 are activated (37). This leads to the phosphorylation of STAT1, which then dimerizes, translocates to the nucleus, and activates its target promoters, including the pIV promoter of Ciita

STAT1 (Signal transducer and activator of transcription 1-alpha/beta) up-regulates the activity of STAT1 by binding.
  Evidence (PMID 19041276; Homo sapiens): Each STAT1 monomer becomes tyrosine phosphorylated at tyrosine 701 by the JAKs, dissociates from the receptor to form a STAT1-STAT1 homodimer which translocates to the nucleus

STAT1 up-regulates the quantity of CIITA by transcriptional regulation (indirect).
  Evidence (PMID 9551976; Homo sapiens, skeletal muscle): A role for STAT1 in regulation of the CIITA promoter is shown by the rescue of IFN-gamma induction by expression of STAT1 in STAT1-defective U3A cells

STAT1 increases the expression of CIITA by transcriptional regulation (indirect).
  Evidence (PMID 19029990; Homo sapiens, macrophage): STAT1 binds as a homodimer to cis elements known as gammaactivated sequences in the promoters of the genes encoding NOS2, the MHC class II transactivator (CIITA) and IL-12, among others.

STAT1 up-regulates CIITA by transcriptional regulation.
  Evidence (PMID 21576360; Homo sapiens, skeletal muscle): When IFN-γ binds to its receptor, the receptor-associated protein tyrosine kinases Janus kinase I (JAK1) and JAK2 are activated (37). This leads to the phosphorylation of STAT1, which then dimerizes, translocates to the nucleus, and activates its target promoters, including the pIV promoter of Ciita

CIITA (MHC class II transactivator) down-regulates MYOG by binding.
  Evidence (PMID 28163303; Homo sapiens, skeletal muscle): During early stages of myogenesis, CIITA binds directly to myogenin (MYOG) and inactivates it, preventing MYOG-mediated induction of myogenic genes that are required for muscle differentiation and function

Genes: CIITA, IFNG, IFNGR1, IFNGR2, JAK1, JAK2, MYOD1, MYOG, STAT1